# metabotropic glutamate receptor 1
KEGG ortholog K04603
Symbol: GRM1

## Pathways
  Calcium signaling pathway (map04020)
  FoxO signaling pathway (map04068)
  Phospholipase D signaling pathway (map04072)
  Neuroactive ligand-receptor interaction (map04080)
  Neuroactive ligand signaling (map04082)
  Gap junction (map04540)
  Long-term potentiation (map04720)
  Retrograde endocannabinoid signaling (map04723)
  Glutamatergic synapse (map04724)
  Long-term depression (map04730)
  Taste transduction (map04742)
  Estrogen signaling pathway (map04915)
  Spinocerebellar ataxia (map05017)
  Pathways of neurodegeneration - multiple diseases (map05022)
  Prostate cancer (map05215)

## Diseases
  Spinocerebellar ataxia (SCA) (H00063)
  Autosomal recessive spinocerebellar ataxias (H01891)

## Functional classification
  KEGG Orthology (KO) > Brite Hierarchies > Protein families: metabolism > Protein phosphatases and associated proteins
  KEGG Orthology (KO) > Brite Hierarchies > Protein families: signaling and cellular processes > G protein-coupled receptors
  Protein phosphatases and associated proteins > Protein serine/threonine phosphatases > Phosphoprotein phosphatases (PPPs) > Protein phosphatase-1 > PP1-interacting proteins (PIPs)
  G protein-coupled receptors > Metabotropic glutamate receptor family > Glutamate (metabotropic)

## Genes in model organisms
  Homo sapiens (human): GRM1
  Mus musculus (house mouse): Grm1
  Rattus norvegicus (rat): Grm1
  Danio rerio (zebrafish): grm1b, grm1a

## Cross-references
  GO: 0001639
  TC: 9.A.14.7.1

## References
  Masu M et al. Sequence and expression of a metabotropic glutamate receptor. Nature 349:760-5 (1991) PMID:1847995
